MNXR174979: ATP phosphohydrolase (vitamin B12-importing)

Reaction: H(+) (MNXM1) [side 1] + ADP (MNXM40333) [side 1] + Vitamins-B12 (MNXM722516) [side 1] + phosphate (MNXM9) [side 1] = ATP (MNXM3) [side 1] + Vitamins-B12 (MNXM722516) [side 2] + H2O (WATER) [side 1]
Mass and charge balanced. Transport between compartments.
Compounds:
- H(+) (MNXM1; mnx:PROTON), H, charge 1, SMILES [H+]
- ADP (MNXM40333; chebi:456216), C10H12N5O10P2, charge -3, SMILES NC1=NC=NC2=C1N=CN2[C@@H]1O[C@H](COP(=O)([O-])OP(=O)([O-])[O-])[C@@H](O)[C@H]1O
- Vitamins-B12 (MNXM722516; seedM:cpd28332)
- phosphate (MNXM9; chebi:43474), HO4P, charge -2, SMILES [H]OP(=O)([O-])[O-]
- ATP (MNXM3; chebi:30616), C10H12N5O13P3, charge -4, SMILES NC1=NC=NC2=C1N=CN2[C@@H]1O[C@H](COP(=O)([O-])OP(=O)([O-])OP(=O)([O-])[O-])[C@@H](O)[C@H]1O
- H2O (WATER; mnx:WATER), H2O, charge 0, SMILES [H]O[H]
EC numbers: 3.6.3.33 (Transferred entry: 7.6.2.8)

The same reaction in each source database:
- ModelSEED rxn18670 (ATP phosphohydrolase (vitamin B12-importing); 3.6.3.33-RXN.ce; vitamin B12-transporting ATPase): H2O [inside] + ATP [inside] + Vitamins-B12 [outside] = ADP [inside] + Phosphate [inside] + H+ [inside] + Vitamins-B12 [inside]
